Thiol/Redox Metabolomic Profiling Implicates GSH Dysregulation in Early Experimental Graft versus Host Disease (GVHD)
Thiol/Redox Metabolomic Profiling Implicates GSH Dysregulation in Early Experimental Graft versus Host Disease (GVHD). Jung H. Suh, et al. PLoS One. 2014;9(2):e88868. PMC3928313, F6

The pathway map of GSH-synthesis related metabolites are shown. The significance (p value) and the trends for the mean concentration differences between Allo and Syn mice are denoted by different colors. Green represents metabolites with mean concentrations in Allo mice that are significantly (p>0.5) increased (>25%) over syn mice. Yellow represents metabolites that are increased (>25%) in Allo, but was not statistically significant (p>0.05). White denotes metabolites that did not change greater ±25%. Orange represents metabolites whose mean concentration in Allo decreased by more than 25%, but did not reach significance (p>0.05). Red identifies metabolites that decreased in Allo by more than 25% and was also significant (p<0.05).
